RHEA:78155: RNA(n)-3'-guanine ribonucleotide = 2',3'-cyclophospho-GMP + RNA(n)

Participants:
- RNA(n)-3'-guanine ribonucleotide: POLYMER:19038; formula C10H13N5O8P(C5H7O6PR)n, charge (-1)(-1)n; polymer of CHEBI:228240
- 2',3'-cyclophospho-GMP [2',3'-cyclic GMP(1−)]: CHEBI:60837; formula C10H11N5O7P, charge -1; SMILES Nc1nc2c(ncn2[C@@H]2O[C@H](CO)[C@H]3OP(=O)([O-])O[C@H]32)c(=O)[nH]1
- RNA(n): POLYMER:14527; formula H2O(C5H7O6PR)n, charge (0)(-1)n; polymer of CHEBI:140395
Status: preliminary, chemically balanced.
Comment: Candidate for PRELIMINARY status

Literature: PMID:35597242
